A compound

## Properties
Formula: C29H51N3O18P2
Exact mass: 791.2643
Mol weight: 791.67

## Reactions
this compound + (3R)-3-Hydroxytetradecanoyl-[acyl-carrier protein] <=> UDP-2,3-bis(3-hydroxytetradecanoyl)glucosamine + Acyl-carrier protein (R04550, EC 2.3.1.191)
UDP-3-O-(3-hydroxytetradecanoyl)-N-acetylglucosamine + H2O <=> this compound + Acetate (R04587, EC 3.5.1.108)

## Pathways
Lipopolysaccharide biosynthesis (map00540)
Metabolic pathways (map01100)

## Modules
KDO2-lipid A biosynthesis, Raetz pathway, LpxL-LpxM type (M00060)

## Classification
Lipids > SL  Saccharolipids > SL01 Acylaminosugars > SL0101 Monoacylaminosugars

This compound is UDP-3-O-(3-hydroxytetradecanoyl)-D-glucosamine.
KEGG compound C06022
Also called: UDP-3-O-(beta-hydroxymyristoyl)-D-glucosamine; UDP-3-O-[(3R)-3-hydroxymyristoyl]-D-glucosamine; UDP-3-O-[(3R)-3-hydroxymyristoyl]-alpha-D-glucosamine

## Cross-references
PubChem: 8294
LIPIDMAPS: LMSL01010001
PDB-CCD: 24G[PDBj]
NIKKAJI: J2.760.898A
